GlcNAc-(1->4)-MurNAc-pentapeptide-diphosphoundecaprenol (cpd22495) in ModelSEED biochemistry

formula C95H152N8O28P2, charge -4, mass 1918.0; SMILES CC(=O)N[C@H]1[C@H](O[C@H]2[C@H](O[C@H](C)C(=O)N[C@@H](C)C(=O)N[C@H](CCC(=O)N[C@@H](CCC[C@@H]([NH3+])C(=O)[O-])C(=O)N[C@H](C)C(=O)N[C@H](C)C(=O)[O-])C(=O)[O-])[C@@H](NC(C)=O)[C@@H](OP(=O)([O-])OP(=O)([O-])OC/C=C(/C)CC/C=C(/C)CC/C=C(/C)CC/C=C(/C)CC/C=C(/C)CC/C=C(/C)CC/C=C(/C)CC/C=C(/C)CC/C=C(\C)CC/C=C(\C)CCC=C(C)C)O[C@@H]2CO)O[C@H](CO)[C@@H](O)[C@@H]1O; InChIKey OXJNZXDFVLDLEI-MBCYCBSHSA-J

Synonyms: N-acetyl-muramoyl-(pentapeptide)-N-acetylglucosamine-diphosphoundecaprenol; N-acetylmuramoyl-L-alanyl-D-glutamyl-meso-2,6-diaminoheptane-D-alanyl-D-alanine-diphosphoundecaprenyl-N-acetylglucosamine; N-acetylmuramoyl-L-alanyl-D-glutamyl-meso-2,6-diaminopimelyl-D-alanyl-D-alanine-diphosphoundecaprenyl-N-acetylglucosamine; Und-PP-[beta-D-GlcNAc-(1->4)]-MurNAc-L-Ala-gamma-D-Glu-meso-DAP-D-Ala-D-Ala; Undecaprenyl-diphospho-N-acetylmuramoyl-(N-acetylglucosamine)-L- alanyl-D-glutamyl-meso-2,6-diaminopimeloyl-D-alanyl-D-alanine; Undecaprenyl-diphospho-N-acetylmuramoyl-(N-acetylglucosamine)-L-ala-D-glu-meso-2,6-diaminopimeloyl-D-ala-D-ala; a peptidoglycan with (L-alanyl-gamma-D-glutamyl-meso-2,6-diaminopimeloyl-D-alanyl-D-alanine) pentapeptide; beta-D-GlcNAc-(1->4)-MurNAc(oyl-L-Ala-gamma-D-Glu-DAP-D-Ala-D-Ala)-PP-Und

MetaCyc C6; BiGG uaagmda

Formed in:
- UDP-N-acetylglucosamine + Undecaprenyl-diphospho-N-acetylmuramoyl-L-alanyl-D-glutamyl-meso-2-6-diaminopimeloyl-D-alanyl-D-alanine <=> UDP + H+ + GlcNAc-(1->4)-MurNAc-pentapeptide-diphosphoundecaprenol (rxn20238, EC 2.4.1.227)
- GlcNAc-(1->4)-MurNAc-pentapeptide-diphosphoundecaprenol [inside] <=> GlcNAc-(1->4)-MurNAc-pentapeptide-diphosphoundecaprenol [outside] (rxn29153)
- Bactoprenyl diphosphate => GlcNAc-(1->4)-MurNAc-pentapeptide-diphosphoundecaprenol (rxn40626, EC 2.4.1.129)
- H+ [outside] + GlcNAc-(1->4)-MurNAc-pentapeptide-diphosphoundecaprenol [inside] <=> H+ [inside] + GlcNAc-(1->4)-MurNAc-pentapeptide-diphosphoundecaprenol [outside] (rxn59265)
Consumed in:
- 2 GlcNAc-(1->4)-MurNAc-pentapeptide-diphosphoundecaprenol <=> H+ + Bactoprenyl diphosphate + [N-acetylglucosamine-N-acetylmuramoyl-L-alanyl-D-glutamyl-L-lysyl-D-alanyl-D-alanine]2 diphospho-undecaprenyl (rxn26334, EC 2.4.1.129)
- GlcNAc-(1->4)-MurNAc-pentapeptide-diphosphoundecaprenol <=> H+ + Bactoprenyl diphosphate + peptidoglycan subunit of Salmonella (rxn30519)
- H2O + GlcNAc-(1->4)-MurNAc-pentapeptide-diphosphoundecaprenol + CPD-19352 <=> 2 H+ + Bactoprenyl diphosphate + di-trans,poly-cis-Undecaprenyl phosphate + Bacillus-Teichuronic-Peptidoglycan (rxn42283, EC 2.7.8.M1)
- H2O + D-Alanyl-alanyl-poly(glycerolphosphate) + GlcNAc-(1->4)-MurNAc-pentapeptide-diphosphoundecaprenol <=> 2 H+ + Bactoprenyl diphosphate + di-trans,poly-cis-Undecaprenyl phosphate + Gro-P-Teichoic-peptidoglycan (rxn43297)
- H2O + GlcNAc-(1->4)-MurNAc-pentapeptide-diphosphoundecaprenol + CPD-19345 <=> 2 H+ + Bactoprenyl diphosphate + di-trans,poly-cis-Undecaprenyl phosphate + Minor-Teichoic-Bacillus-peptidoglycan (rxn46010)
- H2O + GlcNAc-(1->4)-MurNAc-pentapeptide-diphosphoundecaprenol + CPD-19310 <=> 2 H+ + Bactoprenyl diphosphate + di-trans,poly-cis-Undecaprenyl phosphate + Rbo-P-Teichoic-Bacillus-peptidoglycan (rxn48016)
- GlcNAc-(1->4)-MurNAc-pentapeptide-diphosphoundecaprenol + CPD-17927 <=> Bactoprenyl diphosphate + CPD-17927 (rxn60854)